Transport of glycerol from adipocytes to the liver by Aquaporins

Organism: Homo sapiens
Source: Reactome R-HSA-432030; GO: glycerol transmembrane transport (GO:0015793)

Triglycerides stored in adipocytes are hydrolyzed to yield fatty acids and glycerol. The glycerol is passively transported out of the adipocyte and into the bloodstream by Aquaporin-7 (AQP7) located in the plasma membrane of adipocytes. Glycerol in the bloodstream is passively transported into liver cells by AQP9 located in the plasma membrane of hepatocytes. Once inside the liver cell the glycerol is a substrate for gluconeogenesis.
PMID: 19096781, 16764946

Part of: Aquaporin-mediated transport

Steps in order:

Step 1: Aquaporin-7 passively transports glycerol out of cell
Glycerol [cytosol] -> glycerol [extracellular region]
Enzyme or catalyst: AQP7 tetramer [plasma membrane], glycerol channel activity (active unit: AQP7)
Aquaporin-7 (AQP7) passively transports glycerol and water across the plasma membrane according to the osmotic gradient. AQP7 is expressed in adipocytes under the direct control of the PPARG and RXRA nuclear receptors. Expression of AQP7 correlates with release of glycerol from adipocytes. AQP7 is seen to translocate from the nuclear periphery to the plasma membrane during adrenaline-stimulated lipolysis. In rat AQP7 also transports urea.
Where:
  AQP7 tetramer = complex of 4 AQP7
PMID: 9405233, 17961083, 16325777, 18555844, 11952783
Leads to: step 2

Step 2: Aquaporin-9 passively transports glycerol into cell
glycerol [extracellular region] -> Glycerol [cytosol]
Enzyme or catalyst: AQP9 tetramer [plasma membrane], glycerol channel activity (active unit: AQP9)
Aquaporin-9 (AQP9) passively transports water, glycerol, urea, and some other small neutral solutes across the plasma membrane according to the osmotic gradient. AQP9 is expressed in the sinusoidal plasma membrane in the liver facing the portal vein where it is believed to be responsible for glycerol uptake as part of gluconeogenesis. AQP9 is also expressed in glia, neurons, and peripheral leukocytes.
Where:
  AQP9 tetramer = complex of 4 AQP9
PMID: 11027599, 10564231, 18762715, 17961083, 19590626

Genes (2): AQP7, AQP9